Pathway figure: Research progress on extraction technology and biomedical function of natural sugar substitutes
Paper: Research progress on extraction technology and biomedical function of natural sugar substitutes. Pengyu Lei, et al. Front Nutr. 2022;9:952147. PMC9414081, F11
Text mining of the figure suggests these Homo sapiens genes: AKT1, GSK3B, FASN, CPT1A
Text mining of the figure suggests these Mus musculus genes: Akt1, gs, Gs, Fasn, Scd1, Cpt1a

Caption: The mechanism by which androgynous mogroside V inhibits fat accumulation lowers blood glucose and exerts anti-inflammatory effects. (A) In LPS induced inflammatory cells, mogrosideV inhibited the phosphorylation of AKT1(protein kinase B, regulating cell proliferation and growth) and blocked AKT1 mediated NF-κB and C/EBP δ Pathway, resulting in cyclooxygenase-2 (COX-2) expression, and inhibit prostaglandin E2 (PGE2) production. In addition, dephosphorylation of AKT1 can inhibit transcriptional activator protein-1 (AP-1) to restore hemoglobin oxygenase-1 (HO-1) overexpression to the normal level and reduce reactive oxygen species (ROS) level. Thereby decreasing the occurrence of inflammation. (B) It upregulates phosphatidylinositol-3-kinase (PI3K) and activates downstream AKT, thereby promoting GLUT2 transport and inhibiting the activity of GSK-3β, thereby enhancing the activity of GS and accelerating glucose uptake by hepatocytes. (C) Mogroside V inhibits fat accumulation by activating AMP-activated protein kinase (AMPK): (I) It can down-regulate the transcription factor sterol-regulatory element binding proteins-1 (SREBP-1) and inhibit fatty acid synthase (FASN) and stearoyl-CoA desaturase 1(SCD1); (II) It can down-regulate peroxisome proliferator-activated receptor-c (PPAR-c) (involved in regulating triacylglycerol synthesis in the liver); (III) It regulates the activation of carnitine Palmitoyltransferase-1A (CPT-1A) by PPAR-α, which is involved in mitochondrial transport and oxidation of fatty acids. Thus improving liver steatosis and inhibiting fat accumulation; (IV) It enhances the expression of genes for adipose triglyceride lipase (ATGL) and hormone-sensitive lipase (HSL) in the liver to promote lipolysis.
